Automatic matches of the figure's words to Homo sapiens gene names (unchecked): IL6R, EGFR, JAK1, CTNNB1, STAT3, AR

Caption: Androgen receptor activation pathways. AR transcription can occur either through canonical AR-FL signaling or through cross-talk between alternative signaling pathways. Ligand-independent AR transcription likely occurs through a number of mechanisms and may involve the formation of AR homodimers (as is the case with the AR-FL canonical signaling pathway) or heterodimerization between AR-FL, AR-Vs, and AR-mutants. Cross-talk between signaling pathways likely augment AR transcriptional activity in several ways, including through N-terminal phosphorylation, or by promoting AR nuclear translocation. Key nodes affected by several pathways are highlighted in red. RTK receptor tyrosine kinases, T testosterone, HSP heat-shock proteins, IL6-R IL-6 receptor, CoReg co-regulators
Paper: Persistent androgen receptor addiction in castration-resistant prostate cancer. Michael T. Schweizer, et al. J Hematol Oncol. 2015;8:128. PMC4644296, F3
Pathway figure: Androgen receptor activation pathways
